OptFlux repository model iMA871: Chitin biosynthesis
Organism: an organism that the file does not name
5 reactions and 11 genes.

1. Glutamine-fructose-6-phosphate transaminase (isomerizing) (292), EC 2.6.1.16
   beta-D-Fructose 6-phosphate + L-Glutamine_C5H10N2O3 -> D-Glucosamine 6-phosphate_C6H14NO8P + L-Glutamate_C5H9NO4  (cytoplasm)
   Genes: g139271

2. Glucosamine-phosphate N-acetyltransferase (293), EC 2.3.1.4
   D-Glucosamine 6-phosphate_C6H14NO8P + Acetyl-CoA_C23H38N7O17P3S <-> Coenzyme A_C21H36N7O16P3S + N-Acetyl-D-glucosamine 6-phosphate_C8H16NO9P  (cytoplasm)
   Genes: g49553

3. Phosphoacetylglucosamine mutase (294), EC 5.4.2.3
   N-Acetyl-D-glucosamine 6-phosphate_C8H16NO9P <-> N-Acetyl-D-glucosamine 1-phosphate_C8H16NO9P  (cytoplasm)
   Genes: g212120 or g212120

4. UDP-N-acetylglucosamine pyrophosphorylase (295), EC 2.7.7.23
   UTP_C9H15N2O15P3 + N-Acetyl-D-glucosamine 1-phosphate_C8H16NO9P <-> UDP-N-acetyl-D-glucosamine_C17H27N3O17P2 + Pyrophosphate_H4O7P2  (cytoplasm)
   Genes: g54451

5. Chitin synthase (chs1, chs2) (296), EC 2.4.1.16
   UDP-N-acetyl-D-glucosamine_C17H27N3O17P2 -> Chitin + UDP_C9H14N2O12P2  (cytoplasm)
   Genes: (((((g44589 or g53259) or g38285) or g50188) or g56923) or g45992) or g49223